MNXR162509: Steryl-Sulfatase

Reaction: H(+) (MNXM1) + sulfate (MNXM58) + 17beta-hydroxy-5alpha-androstan-3-one (MNXM730284) = 5alpha-dihydrotestosterone sulfate (MNXM726151) + H2O (WATER)
Mass and charge balanced.
Compounds:
- H(+) (MNXM1; mnx:PROTON), H, charge 1, SMILES [H+]
- sulfate (MNXM58; chebi:16189), O4S, charge -2, SMILES O=S(=O)([O-])[O-]
- 17beta-hydroxy-5alpha-androstan-3-one (MNXM730284; chebi:16330), C19H30O2, charge 0, SMILES C[C@]12CCC(=O)C[C@@H]1CC[C@@H]1[C@@H]2CC[C@]2(C)[C@@H](O)CC[C@@H]12
- 5alpha-dihydrotestosterone sulfate (MNXM726151; chebi:136982), C19H29O5S, charge -1, SMILES C[C@]12CCC(=O)C[C@@H]1CC[C@@H]1[C@@H]2CC[C@]2(C)[C@@H](OS(=O)(=O)[O-])CC[C@@H]12
- H2O (WATER; mnx:WATER), H2O, charge 0, SMILES [H]O[H]

The same reaction in each source database:
- BiGG RE3218C (Steryl-Sulfatase): H2O H2O + 5alpha-Dihydrotestosterone sulfate = H+ + Sulfate + 5alpha-Dihydrotestosterone
- VMH RE3218C: h + 17beta-hydroxy-5alpha-androstan-3-one + sulfate => Water + 5alpha-Dihydrotestosterone sulfate
- VMH RE3218L: h + sulfate + 17beta-hydroxy-5alpha-androstan-3-one => Water + 5alpha-Dihydrotestosterone sulfate
- VMH RE3218R: 17beta-hydroxy-5alpha-androstan-3-one + h + sulfate => Water + 5alpha-Dihydrotestosterone sulfate
